MNXR191704: reaction in the MetaNetX namespace

Reaction: UDP + a ganglioside GT1c (d18:1(4E)) = UDP-alpha-D-galactose + a ganglioside GT2 (d18:1(4E))
Not balanced or not checked.

The same reaction in each source database:
- Rhea 47584: a ganglioside GT2 (d18:1(4E)) + UDP-alpha-D-galactose = a ganglioside GT1c (d18:1(4E)) + UDP + H(+)
